50S ribosomal protein L28 (rpmB, b3637, UniProt P0A7M2)

Organism: Escherichia coli K-12 MG1655
General function: translation

Gene Ontology:
Function: cytosolic large ribosomal subunit; structural constituent of ribosome; translation